# beta-glucan synthesis-associated protein KRE6
KEGG ortholog K21850
Symbol: KRE6

Functional classification:
* KEGG Orthology (KO) > Brite Hierarchies > Protein families: genetic information processing > Membrane trafficking
* Membrane trafficking > Endoplasmic reticulum (ER) - Golgi transport > Others > Others

Genes in model organisms:
* Saccharomyces cerevisiae (budding yeast): SKN1, KRE6
* Schizosaccharomyces pombe (fission yeast): SPOM_SPAC23H3.11C

Cross-references:
* COG: COG2273
* CAZy: GH16

References:
* Roemer T and Bussey H. Yeast beta-glucan synthesis: KRE6 encodes a predicted type II membrane protein required for glucan synthesis in vivo and for glucan synthase activity in vitro. Proc Natl Acad Sci U S A 88:11295-9 (1991) PMID:1837148
